EC 1.8.5.3: dimethylsulfoxide reductase (BRENDA) (part 3 of 4)

kcat/KM:
- 0.816 mM-1 s-1 for Dimethylsulfoxide (pH 6.0, 25°C, recombinant NapA mutant C176D); Escherichia coli [Mintmier 2021]
- 100 mM-1 s-1 for Trimethylamine-N-oxide (mutant W116F, pH not specified in the publication, temperature not specified in the publication); Rhodobacter capsulatus [Ridge 2004]
- 1000 mM-1 s-1 for Dimethylsulfoxide (mutant Y114F, pH 8.0, temperature not specified in the publication); Cereibacter sphaeroides [Johnson 2001]
- 1000 mM-1 s-1 for Pyridine N-oxide (mutant M147L, pH not specified in the publication, temperature not specified in the publication); Escherichia coli [Simala-Grant 1998]
- 1000 mM-1 s-1 for reduced benzyl viologen (mutant Q179I, pH not specified in the publication, temperature not specified in the publication); Escherichia coli [Simala-Grant 1998]
- 10000 mM-1 s-1 for Pyridine N-oxide (mutant A178Q, pH not specified in the publication, temperature not specified in the publication); Escherichia coli [Simala-Grant 1998]
- 1100 mM-1 s-1 for Pyridine N-oxide (mutant M147I, pH not specified in the publication, temperature not specified in the publication); Escherichia coli [Simala-Grant 1998]
- 1100 mM-1 s-1 for Pyridine N-oxide (mutant Q179I, pH not specified in the publication, temperature not specified in the publication); Escherichia coli [Simala-Grant 1998]
- 1100 mM-1 s-1 for Pyridine N-oxide (mutant W357C, pH not specified in the publication, temperature not specified in the publication); Escherichia coli [Simala-Grant 1998]
- 1200 mM-1 s-1 for Pyridine N-oxide (mutant G190D, pH not specified in the publication, temperature not specified in the publication); Escherichia coli [Simala-Grant 1998]
- 1200 mM-1 s-1 for Pyridine N-oxide (mutant W357Y, pH not specified in the publication, temperature not specified in the publication); Escherichia coli [Simala-Grant 1998]
- 1205 mM-1 s-1 for 4-phenylpyridine N-oxide (pH 7.0, 30°C); Escherichia coli [Simala-Grant 1996]
- 1300 mM-1 s-1 for Pyridine N-oxide (mutant G167N, pH not specified in the publication, temperature not specified in the publication); Escherichia coli [Simala-Grant 1998]
- 1300 mM-1 s-1 for reduced benzyl viologen (mutant W357Y, pH not specified in the publication, temperature not specified in the publication); Escherichia coli [Simala-Grant 1998]
- 135 mM-1 s-1 for 3-hydroxypyridine N-oxide (pH 7.0, 30°C); Escherichia coli [Simala-Grant 1996]
- 1360 mM-1 s-1 for reduced benzyl viologen (mutant M147I, pH not specified in the publication, temperature not specified in the publication); Escherichia coli [Simala-Grant 1998]
- 1450 mM-1 s-1 for 3alpha-hydroxybenzylpyridine N-oxide (pH 7.0, 30°C); Escherichia coli [Simala-Grant 1996]
- 15000 mM-1 s-1 for adenosine-1N-oxide (mutant Y114A, pH 8.0, temperature not specified in the publication); Cereibacter sphaeroides [Johnson 2001]
- 1600 mM-1 s-1 for reduced benzyl viologen (mutant G190D, pH not specified in the publication, temperature not specified in the publication); Escherichia coli [Simala-Grant 1998]
- 1600 mM-1 s-1 for reduced benzyl viologen (mutant W191G, pH not specified in the publication, temperature not specified in the publication); Escherichia coli [Simala-Grant 1998]
- 170 mM-1 s-1 for Dimethylsulfoxide (mutant Y114A, pH 8.0, temperature not specified in the publication); Cereibacter sphaeroides [Johnson 2001]
- 17500 mM-1 s-1 for Dimethylsulfoxide (W-DMSOR, pH 6.0, temperature not specified in the publication); Cereibacter sphaeroides [Pacheco 2018]
- 180 mM-1 s-1 for methionine sulfoxide (wild-type, pH 8.0, temperature not specified in the publication); Cereibacter sphaeroides [Johnson 2001]
- 1900 mM-1 s-1 for reduced benzyl viologen (mutant W357C, pH not specified in the publication, temperature not specified in the publication); Escherichia coli [Simala-Grant 1998]
- 1900 mM-1 s-1 for reduced benzyl viologen (wild-type, pH not specified in the publication, temperature not specified in the publication); Escherichia coli [Simala-Grant 1998]
- 2000 mM-1 s-1 for Pyridine N-oxide (wild-type, pH not specified in the publication, temperature not specified in the publication); Escherichia coli [Simala-Grant 1998]
- 2080 mM-1 s-1 for tetramethylene sulfoxide (pH 7.0, 30°C); Escherichia coli [Simala-Grant 1996]
- 2100 mM-1 s-1 for Pyridine N-oxide (mutant G190V, pH not specified in the publication, temperature not specified in the publication); Escherichia coli [Simala-Grant 1998]
- 2100 mM-1 s-1 for Pyridine N-oxide (mutant W191G, pH not specified in the publication, temperature not specified in the publication); Escherichia coli [Simala-Grant 1998]
- 2280 mM-1 s-1 for 3-hydroxymethylpyridine N-oxide (pH 7.0, 30°C); Escherichia coli [Simala-Grant 1996]
- 23300 mM-1 s-1 for reduced benzyl viologen (mutant A178Q, pH not specified in the publication, temperature not specified in the publication); Escherichia coli [Simala-Grant 1998]
- 2580 mM-1 s-1 for Pyridine N-oxide (pH 7.0, 30°C); Escherichia coli [Simala-Grant 1996]
- 2600 mM-1 s-1 for 3-methylpyridine N-oxide (pH 7.0, 30°C); Escherichia coli [Simala-Grant 1996]
- 2690 mM-1 s-1 for 2-methylpyridine N-oxide (pH 7.0, 30°C); Escherichia coli [Simala-Grant 1996]
- 287 mM-1 s-1 for dimethyldodecylamine N-oxide (pH 7.0, 30°C); Escherichia coli [Simala-Grant 1996]
- 300 mM-1 s-1 for Dimethylsulfoxide (mutant W116F, pH not specified in the publication, temperature not specified in the publication); Rhodobacter capsulatus [Ridge 2004]
- 33 mM-1 s-1 for Pyridine N-oxide (mutant R217Q, pH not specified in the publication, temperature not specified in the publication); Escherichia coli [Simala-Grant 1998]
- 3300 mM-1 s-1 for reduced benzyl viologen (mutant T148S, pH not specified in the publication, temperature not specified in the publication); Escherichia coli [Simala-Grant 1998]
- 34 mM-1 s-1 for 3-carboxypyridine N-oxide (pH 7.0, 30°C); Escherichia coli [Simala-Grant 1996]
- 34 mM-1 s-1 for Trimethylamine N-oxide (wild-type, pH 8.0, temperature not specified in the publication); Cereibacter sphaeroides [Johnson 2001]
- 3400 mM-1 s-1 for reduced benzyl viologen (mutant G190V, pH not specified in the publication, temperature not specified in the publication); Escherichia coli [Simala-Grant 1998]
- 370 mM-1 s-1 for reduced benzyl viologen (mutant G167N, pH not specified in the publication, temperature not specified in the publication); Escherichia coli [Simala-Grant 1998]
- 4000 mM-1 s-1 for Pyridine N-oxide (mutant A181T, pH not specified in the publication, temperature not specified in the publication); Escherichia coli [Simala-Grant 1998]
- 4000 mM-1 s-1 for Pyridine N-oxide (mutant T148S, pH not specified in the publication, temperature not specified in the publication); Escherichia coli [Simala-Grant 1998]
- 413 mM-1 s-1 for 4-chloropyridine N-oxide (pH 7.0, 30°C); Escherichia coli [Simala-Grant 1996]
- 4200 mM-1 s-1 for adenosine-1N-oxide (mutant Y114F, pH 8.0, temperature not specified in the publication); Cereibacter sphaeroides [Johnson 2001]
- 4400 mM-1 s-1 for Dimethylsulfoxide (wild-type, pH not specified in the publication, temperature not specified in the publication); Rhodobacter capsulatus [Ridge 2004]
- 455 mM-1 s-1 for Dimethylsulfoxide (pH 7.0, 30°C); Escherichia coli [Simala-Grant 1996]
- 483 mM-1 s-1 for DL-methyl phenyl sulfoxide (pH 7.0, 30°C); Escherichia coli [Simala-Grant 1996]
- 49 mM-1 s-1 for Trimethylamine N-oxide (mutant Y114F, pH 8.0, temperature not specified in the publication); Cereibacter sphaeroides [Johnson 2001]
- 5.8 mM-1 s-1 for methionine sulfoxide (mutant Y114A, pH 8.0, temperature not specified in the publication); Cereibacter sphaeroides [Johnson 2001]
- 50 mM-1 s-1 for reduced benzyl viologen (mutant R217Q, pH not specified in the publication, temperature not specified in the publication); Escherichia coli [Simala-Grant 1998]
- 52 mM-1 s-1 for 4-methylmorpholine N-oxide (pH 7.0, 30°C); Escherichia coli [Simala-Grant 1996]
- 5280 mM-1 s-1 for 3-amidopyridine N-oxide (pH 7.0, 30°C); Escherichia coli [Simala-Grant 1996]
- 5500 mM-1 s-1 for adenosine-1N-oxide (wild-type, pH 8.0, temperature not specified in the publication); Cereibacter sphaeroides [Johnson 2001]
- 5500 mM-1 s-1 for reduced benzyl viologen (mutant A181T, pH not specified in the publication, temperature not specified in the publication); Escherichia coli [Simala-Grant 1998]
- 59 mM-1 s-1 for Trimethylamine N-oxide (pH 7.0, 30°C); Escherichia coli [Simala-Grant 1996]
- 592 mM-1 s-1 for 4-methylpyridine N-oxide (pH 7.0, 30°C); Escherichia coli [Simala-Grant 1996]
- 607 mM-1 s-1 for 4-hydroxymethylpyridine N-oxide (pH 7.0, 30°C); Escherichia coli [Simala-Grant 1996]
- 663 mM-1 s-1 for methionine sulfoxide (pH 7.0, 30°C); Escherichia coli [Simala-Grant 1996]
- 700 mM-1 s-1 for Trimethylamine-N-oxide (wild-type, pH not specified in the publication, temperature not specified in the publication); Rhodobacter capsulatus [Ridge 2004]
- 7100 mM-1 s-1 for Dimethylsulfoxide (wild-type, pH 8.0, temperature not specified in the publication); Cereibacter sphaeroides [Johnson 2001]
- 7130 mM-1 s-1 for 2-chloropyridine N-oxide (pH 7.0, 30°C); Escherichia coli [Simala-Grant 1996]
- 760 mM-1 s-1 for reduced benzyl viologen (mutant W357F, pH not specified in the publication, temperature not specified in the publication); Escherichia coli [Simala-Grant 1998]
- 810 mM-1 s-1 for Pyridine N-oxide (mutant R149C, pH not specified in the publication, temperature not specified in the publication); Escherichia coli [Simala-Grant 1998]
- 830 mM-1 s-1 for Trimethylamine N-oxide (mutant Y114A, pH 8.0, temperature not specified in the publication); Cereibacter sphaeroides [Johnson 2001]
- 850 mM-1 s-1 for Pyridine N-oxide (mutant W357F, pH not specified in the publication, temperature not specified in the publication); Escherichia coli [Simala-Grant 1998]
- 9.5 mM-1 s-1 for methionine sulfoxide (mutant Y114F, pH 8.0, temperature not specified in the publication); Cereibacter sphaeroides [Johnson 2001]
- 900 mM-1 s-1 for reduced benzyl viologen (mutant R149C, pH not specified in the publication, temperature not specified in the publication); Escherichia coli [Simala-Grant 1998]
- 960 mM-1 s-1 for reduced benzyl viologen (mutant M147L, pH not specified in the publication, temperature not specified in the publication); Escherichia coli [Simala-Grant 1998]

Specific activity:
- 0.07 µmol/min/mg (mutant DELTAN21, cosubstrate lapachol, pH 7.0, temperature not specified in the publication); Escherichia coli [Tang 2011]
- 0.14 µmol/min/mg (mutant V20Y/DELTAN21/P27G, cosubstrate lapachol, pH 7.0, temperature not specified in the publication); Escherichia coli [Tang 2011]
- 0.33 µmol/min/mg (mutant V20Y/DELTAN21/P27G/R61K, cosubstrate lapachol, pH 7.0, temperature not specified in the publication); Escherichia coli [Tang 2011]
- 125 µmol/min/mg (mutant R61K, cosubstrate benzyl viologen, pH 7.0, temperature not specified in the publication); Escherichia coli [Tang 2011]
- 141 µmol/min/mg (wild-type, cosubstrate benzyl viologen, pH 7.0, temperature not specified in the publication); Escherichia coli [Tang 2011]
- 2.63 µmol/min/mg (mutant R61K, cosubstrate lapachol, pH 7.0, temperature not specified in the publication); Escherichia coli [Tang 2011]
- 5.22 µmol/min/mg (mutant V20Y/DELTAN21/P27G, cosubstrate benzyl viologen, pH 7.0, temperature not specified in the publication); Escherichia coli [Tang 2011]
- 5.91 µmol/min/mg (mutant DELTAN21, cosubstrate benzyl viologen, pH 7.0, temperature not specified in the publication); Escherichia coli [Tang 2011]
- 7.72 µmol/min/mg (wild-type, cosubstrate lapachol, pH 7.0, temperature not specified in the publication); Escherichia coli [Tang 2011]
- 7.97 µmol/min/mg (mutant V20Y/DELTAN21/P27G/R61K, cosubstrate benzyl viologen, pH 7.0, temperature not specified in the publication); Escherichia coli [Tang 2011]

Function:
- structure-function analysis of DMSO reductases, overview. Comparison of oxygen atom transfer (OAT) reactivity in different families of canonical pyranopterin Mo enzymes , including the DMSO reductase family, the sulfite oxidase (SO) family, the xanthine oxidase (XO) family enzymes, and the formate dehydrogenases. The active site structures and the nature of the ligands bound to the metal center appear to be fine-tuned so that the reactions catalyzed by pyranopterin Mo enzymes are close to thermoneutral. The DMSO reductase family enzymes are the most structurally and catalytically diverse of the three pyranopterin Mo enzyme families. The oxidized active site possesses a distorted six-coordinate trigonal prismatic [(MPT)2MoO(OSer)]1- coordination geometry; Rhodobacter capsulatus [Kirk 2020]
- structure-function analysis of DMSO reductases, overview. Comparison of oxygen atom transfer (OAT) reactivity in different families of canonical pyranopterin Mo enzymes, including the DMSO reductase family, the sulfite oxidase (SO) family, the xanthine oxidase (XO) family enzymes, and the formate dehydrogenases. The active site structures and the nature of the ligands bound to the metal center appear to be fine-tuned so that the reactions catalyzed by pyranopterin Mo enzymes are close to thermoneutral. The DMSO reductase family enzymes are the most structurally and catalytically diverse of the three pyranopterin Mo enzyme families. The oxidized active site possesses a distorted six-coordinate trigonal prismatic [(MPT)2MoO(OSer)]1- coordination geometry; Cereibacter sphaeroides [Kirk 2020]
- the DmsABC sulfoxide reductase is encoded by a five-gene operon, dmsABCDE that is completely conserved in genomes of Haemophilus influenzae strains. The dmsABC genes encode the structural components of the enzyme, namely, the catalytic subunit DmsA, an iron-sulfur cluster-containing electron transfer subunit, DmsB, and the membrane anchor subunit, DmsC. The dmsDE genes encode two chaperones; Haemophilus influenzae [Dhouib 2021]
- two desoxo molybdenum(V) complexes are synthesized and characterized as models for the paramagnetic high-g split intermediate observed in the catalytic cycle of dimethyl sulfoxide reductase (DMSOR), analysis of extended X-ray absorption fine structure (EXAFS) and electron paramagnetic resonance (EPR) data. A 6-coordinate [(PDT)2Mo(OH)(OSer)]- structure (PDT = pyranopterin dithiolene) is supported for a high-g split with four S donors from two PDT ligands, a coordinated hydroxyl ligand, and a serinate O donor. This geometry orients the redox orbital toward the substrate access channel for the two-electron reduction of substrates. Detailed overview; Rhodobacter capsulatus, Cereibacter sphaeroides [Kc 2021]
- evolution (dimethyl sulfoxide reductase (DMSOR) represents the canonical member of the DMSOR family of prokaryotic pyranopterin molybdenum enzymes. DMSOR family enzymes have been classified by type, with type II/III enzymes being characterized by [(PDT)2MoVIO(OSer/Asp)]- oxidized active sites that possess N- and S-oxide reductase activity. Type III Rhodobacter capsulatus DMSOR catalyzes the reduction of dimethyl sulfoxide to dimethyl sulfide (DMS) as part of the global sulfur cycle); Rhodobacter capsulatus [Kc 2021]
- evolution (dimethyl sulfoxide reductase (DMSOR) represents the canonical member of the DMSOR family of prokaryotic pyranopterin molybdenum enzymes. DMSOR family enzymes have been classified by type, with type II/III enzymes being characterized by [(PDT)2MoVIO(OSer/Asp)]- oxidized active sites that possess N- and S-oxide reductase activity. Type III Rhodobacter sphaeroides DMSOR catalyzes the reduction of dimethyl sulfoxide to dimethyl sulfide (DMS) as part of the global sulfur cycle); Cereibacter sphaeroides [Kc 2021]
- evolution (respiratory enzyme members of the DMSOR family such as nitrate reductase (NR, EC 1.9.6.1), dimethyl sulfoxide reductase (DMSOR, EC 1.8.5.3), trimethylamine N-oxide reductase (TMAOR, EC 1.7.2.3), and formate dehydrogenase (FDH) contribute to this broad diversity. The DMSOR family of enzymes has diverse active sites that vary in the first coordination sphere of the molybdenum center. Many enzymes in the DMSOR family use oxygen atom transfer (OAT) reactions for substrate transformation, e.g. periplasmic nitrate reductase (Nap) and respiratory nitrate reductase (Nar) reduce nitrate to nitrite, TMAOR reduces TMAO to TMA, and DMSOR reduces DMSO to dimethyl sulfide (DMS). Enzymes that catalyze the same reaction, such as Nap and Nar, have different molybdenum coordination spheres. In NapA, molybdenum is coordinated by a cysteine residue in the 5th position and an oxo or a sulfido group in the 6th); Escherichia coli [Mintmier 2021]
- evolution (the DMSO reductases family cofactor is the bis-molybdopterin-guanine dinucleotide (Bis-MGD) and it is composed by two pyranopterin molecules (instead of one pyranopterin as in sulfite oxidases and xanthine oxidases families), which are conjugated with nucleosides: cytosine or guanosine. In this family, the Mo atom in the MoCo is coordinated by four sulfur atoms of the pyranopterins rings and by an inorganic ion that could be selenium, oxygen, or sulfur atoms. In almost all cases, another ligand that has a role in coordination comes from an amino acid side chain that can be aspartate, serine, cysteine, and selenocysteine. Depending on this amino acid, the DMSO reductases can be classified in three types: cysteine or selenocysteine for type I, an aspartate for type II, and serine residue for type III. Enzymes belonging to this family catalyze different types of reactions: oxidation/reduction, hydroxylation/hydration, and oxygen transfer reactions. Some DMSO reductases are able to recognize more than one substrate under anaerobic conditions. Phylogenetic analysis and tree of DMSO reductases, overview. Type III enzymes are grouped in two clades constituted by DMSO reductases and TMAO reductases from bacteria and archaea); Halobacterium salinarum [Miralles-Robledillo 2019]
- evolution (the DMSO reductases family cofactor is the bis-molybdopterin-guanine dinucleotide (Bis-MGD) and it is composed by two pyranopterin molecules (instead of one pyranopterin as in sulfite oxidases and xanthine oxidases families), which are conjugated with nucleosides: cytosine or guanosine. In this family, the Mo atom in the MoCo is coordinated by four sulfur atoms of the pyranopterins rings and by an inorganic ion that could be selenium, oxygen, or sulfur atoms. In almost all cases, another ligand that has a role in coordination comes from an amino acid side chain that can be aspartate, serine, cysteine, and selenocysteine. Depending on this amino acid, the DMSO reductases can be classified in three types: cysteine or selenocysteine for type I, an aspartate for type II, and serine residue for type III. Enzymes belonging to this family catalyze different types of reactions: oxidation/reduction, hydroxylation/hydration, and oxygen transfer reactions. Some DMSO reductases are able to recognize more than one substrate under anaerobic conditions. Phylogenetic analysis and tree of DMSO reductases, overview. Type III enzymes are grouped in two clades constituted by DMSO reductases and TMAO reductases from bacteria and archaea. Dual activity has been described in DMSO reductases, as in the case of the Escherichia coli DMSO reductase that can reduce TMAO and other. In contrast, no DMSO reductase activity has been found in biochemically characterized TMAO reductases (EC 1.7.2.3)); Escherichia coli [Miralles-Robledillo 2019]
- evolution (the enzyme belongs to the dimethyl sulfoxide (DMSO) reductase family. The DMSO reductase family enzymes are the most structurally and catalytically diverse of the three pyranopterin Mo enzyme families. The DMSO reductase family enzymes are divided into three classes (Types I, II, and III) that are distinguished from each other by their active site structure and the nature of the donor ligand that is provided by the polypeptide. DMSO reductase family enzymes are quite diverse and not all of the enzymes in this family adhere to this general classification scheme. DMSO reductases are type III enzymes and a combination of EXAFS and high resolution X-ray crystallography shows that the oxidized active site possesses a distorted six-coordinate trigonal prismatic [(MPT)2MoO(OSer)]1- coordination geometry); Rhodobacter capsulatus, Cereibacter sphaeroides [Kirk 2020]
- evolution (ubiquitous in Archaea and Bacteria, mononuclear molybdoenzymes of the dimethyl sulfoxide reductase (DMSOR) family are believed to have been core components of the first anaerobic respiratory chains, and thus present at life's origins. The family, which has been defined by the presence of a mononuclear molybdopterin or tungstopterin bis(pyranopterin guanine dinucleotide) (Mo/W-bisPGD) cofactor, is named after DMSO reductases, the first members of the family to be well-characterized. Phylogenetic analysis of DMSOR family clades and members, detailed overview. The enzyme belongs to a clade of DMSOR members that include the respiratory dimethyl sulfoxide reductase (DmsA), respiratory nitrate reductase (NarG), PsrA/PhsA/SrrA, ArxA/ArrA, and TtrA/SrdA/archaeal arsenate reductase lineages that interact with the membrane quinone pool during anaerobic respiration using the canonical subunits. The association of DMSOR members with characteristic electron transfer and membrane anchor subunits arose once early in the evolution of DSMORs and co-evolved with these representatives through multiple diversification events); Escherichia coli [Wells 2020]
- evolution type VI and type I DMSO reductases are closely evolutionarily related. But both DMSO reductase isozymes, type I and type VI, in WP3 are functionally independent despite their close evolutionary relationship. Classification and phylogenetic analysis of DMSO respiratory subsystems in Shewanella species, overview; Shewanella piezotolerans [Xiong 2017]
- malfunction (loss of DmsABC reduces Haemophilus influenzae fitness in interactions with human bronchial epithelial cells and neutrophils. Mutant Hi2019DELTAdmsA shows an increase in biofilm formation and increased resistance to HOCl); Haemophilus influenzae [Dhouib 2021]
- malfunction loss of DMSO-dependent growth of the DELTAdmsA1/DELTAdmsB6 and DELTAdmsA6/DELTAdmsB1 mutants, which can be rescued by introduction of dmsA1 and dmsA6, respectively. The deficiencies of DMSO-dependent growth in DELTAdmsA1/DELTAdmsB6 and DELTAdmsA6/DELTAdmsB1 mutants are attributable to the inability to form functional DMSO reductases rather than to the silencing of the expression of both dms gene clusters. In other words, functional compensation did not occur between DmsA1 and DmsA6 or between DmsB1 and DmsB6; Shewanella piezotolerans [Xiong 2017]
- metabolism two functional DMSO respiratory subsystems are essential for maximum growth of strain WP3 under in situ conditions (4C/20 MPa). A core electron transport model of DMSO reduction in the deep-sea bacterium Shewanella piezotolerans strain WP3 is proposed based on genetic and physiological data, overview. The results collectively suggest that the possession of two sets of DMSO reductases with distinct subcellular localizations may be an adaptive strategy for WP3 to achieve maximum DMSO utilization in deep-sea environments. CymA serves as a preferential electron transport protein for the type I and type VI DMSO reductases, in which type VI accepts electrons from CymA in a DmsE- and DmsF-independent manner. DmsE passes electrons to DmsA1 for DMSO reduction. Type VI DMSO reductase accepts electrons from CymA in a DmsE-independent manner, while type I DMSO reductase is strongly dependent on DmsE for electron transfer. DmsF, an integral outer membrane beta-barrel protein, facilitates electron transfer by forming a pore-like structure through the outer membrane to mediate direct interaction between the extracellular DMSO reductase and DmsE Shewanella piezotolerans; Shewanella piezotolerans [Xiong 2017]
- physiological function (DmsABC, a putative dimethylsulfoxide (DMSO) reductase, is required for fitness of the respiratory pathogen Haemophilus influenzae (Hi) in different models of infection. DmsABC sulfoxide reductase supports virulence in non-typeable Haemophilus influenzae. A role for DmsABC in Haemophilus influenzae infection, the conditions under which DmsABC is required in this bacterium are closely linked to interactions with the host. DmsABC is required for successful NTHi lung infection in mice. Under in vitro conditions, DmsABC is not required for Haemophilus influenzae viability); Haemophilus influenzae [Dhouib 2021]
- physiological function (anaerobic growth on sulfoxides is solely due to DmsABC expression); Escherichia coli [Simala-Grant 1996]
- physiological function (bacterial DMSO reductase and trimethylamine-N-oxide reductase (TMAO reductase) are of increasing environmental importance since they catalyze the oxidation of marine osmolytes and facilitate cloud formation and albedo); Rhodobacter capsulatus, Cereibacter sphaeroides [Kirk 2020]
- physiological function (deletion mutant of catayltic subunit DmsA is attenuated in acute disease in an aerosol infection model); Actinobacillus pleuropneumoniae [Baltes 2003]
- physiological function (deletion mutants lacking dimethysulfoxide reductase retain the ability to use trimethylamine N-oxide as an electron acceptor and the trimethylamine N-oxid reductase activity is unaltered); Escherichia coli [Daruwala 1991]
- physiological function (mutants of Escherichia coli blocked in menaquinone biosynthesis, menB, menC, and menD, are unable to grow with DMSO as an electron acceptor, even though the terminal reductase is present in these mutants. Both growth and DMSO reduction can be restored in these mutants by growth in the presence of the menaquinone intermediates, o-succinylbenzoate and 1,4-dihydroxy-2-naphthoate, depending on the metabolic block of the mutant); Escherichia coli [Miguel 1991]
- physiological function dimethyl sulfoxide (DMSO) is an environmentally significant compound due to the potential role that it plays in the biogeochemical cycle of the climatically active gas dimethyl sulfide (DMS). DMSO can be produced through the transformation of DMS by both photooxidation and biooxidation routes or by direct production from marine phytoplankton. The formation of DMSO therefore leads to the removal of DMS from seawater, effectively controlling DMS flux into the atmosphere. In addition to its roles in protecting cells against photogenerated oxidants and cryogenic damage, DMSO can also be used as an alternative electron acceptor for energy conservation through microbial dissimilatory reduction, involving the enzyme DMSo redutase. DMSO acts as a substantial sink for DMS in deep oceanic waters. Both DMSO reductase isozymes, type I and type VI, in WP3 are functionally independent despite their close evolutionary relationship; Shewanella piezotolerans [Xiong 2017]
- physiological function more than 50% of chlorate-resistant mutants isolated are defective in the biosynthesis of the molybdenum cofactor and all of these mutants accumulate the precursor form of the enzyme. About 45% of the mutants contain the same level of molybdenum cofactor as the parent strain and exhibit normal levels of DMSO reductase and nitrate reductase activities when chlorate is absent from the medium, but the activities of these enzymes are depressed when chlorate is present. Much of the accumulated precursor form of the enzyme in a molybdenum cofactor-deficient mutant is bound to the cytoplasmic membrane and is sensitive to treatment with proteinase K from the periplasmic side of the membrane. Results suggest that the molybdenum cofactor is necessary for proteolytic processing of the precursor to the mature enzyme on the periplasmic side of the membrane, whereas binding of the precursor to the membrane and translocation across it can occur in the absence of the cofactor; Cereibacter sphaeroides [Masui 1992]

Expression:
- up-regulated (expression of the dmsABC operon increases with decreasing oxygen availability. DmsABC expression in Haemophilus influenzae is associated with anaerobiosis but shows no substrate-dependent induction); Haemophilus influenzae [Dhouib 2021]
- up-regulated (upregulated under anaerobic conditions); Actinobacillus pleuropneumoniae [Baltes 2003]

References:
[Miguel 1991] Miguel, L.; Meganthan, R. Electron donors and the quinone involved in dimethyl sulfoxide reduction in Escherichia coli (1991), Curr. Microbiol., 22, 109-115.
[Simala-Grant 1998] Simala-Grant, J.L.; Weiner, J.H. Modulation of the substrate specificity of Escherichia coli dimethylsulfoxide reductase (1998), Eur. J. Biochem., 251, 510-515.
[Ridge 2004] Ridge, J.P.; Aguey-Zinsou, K.F.; Bernhardt, P.V.; Hanson, G.R.; McEwan, A.G. The critical role of tryptophan-116 in the catalytic cycle of dimethylsulfoxide reductase from Rhodobacter capsulatus (2004), FEBS Lett., 563, 197-202.
[Daruwala 1991] Daruwala, R.; Meganathan, R. Dimethyl sulfoxide reductase is not required for trimethylamine N-oxide reduction in Escherichia coli (1991), FEMS Microbiol. Lett., 83, 255-259.
[Baltes 2003] Baltes, N.; Hennig-Pauka, I.; Jacobsen, I.; Gruber, A.; Gerlach, G. Identification of dimethyl sulfoxide reductase in Actinobacillus pleuropneumoniae and its role in infection (2003), Infect. Immun., 71, 6784-6792.
[Johnson 2001] Johnson, K.; Rajagopalan, K. An active site tyrosine influences the ability of the dimethyl sulfoxide reductase family of molybdopterin enzymes to reduce S-oxides (2001), J. Biol. Chem., 276, 13178-13185.
[Simala-Grant 1996] Simala-Grant, J.; Weiner, J. Kinetic analysis and substrate specificity of Escherichia coli dimethyl sulfoxide reductase (1996), Microbiology, 142, 3231-3239.
[Masui 1992] Masui, H.; Fukase, Y.; Satoh, T. Accumulation on the cytoplasmic membrane of the precursor to dimethyl sulfoxide reductase in molybdenum cofactor-deficient mutants of Rhodobacter sphaeroides f. sp. denitrificans (1992), Plant Cell Physiol., 33, 463-469.
[Tang 2011] Tang, H.; Rothery, R.A.; Voss, J.E.; Weiner, J.H. Correct assembly of iron-sulfur cluster FS0 into Escherichia coli dimethyl sulfoxide reductase (DmsABC) is a prerequisite for molybdenum cofactor insertion (2011), J. Biol. Chem., 286, 15147-15154.
[Xiong 2017] Xiong, L.; Jian, H.; Xiao, X. Deep-sea bacterium Shewanella piezotolerans WP3 has two dimethyl sulfoxide reductases in distinct subcellular locations (2017), Appl. Environ. Microbiol., 83, e01262-17 .
[Dhouib 2021] Dhouib, R.; Nasreen, M.; Othman, D.S.M.P.; Ellis, D.; Lee, S.; Essilfie, A.T.; Hansbro, P.M.; McEwan, A.G.; Kappler, U. The DmsABC sulfoxide reductase supports virulence in non-typeable Haemophilus influenzae (2021), Front. Microbiol., 12, 686833 .
[Kc 2021] Kc, K.; Yang, J.; Kirk, M.L. Addressing serine lability in a paramagnetic dimethyl sulfoxie reductase catalytic intermediate (2021), Inorg. Chem., 60, 9233-9237 .
[Miralles-Robledillo 2019] Miralles-Robledillo, J.M.; Torregrosa-Crespo, J.; Martinez-Espinosa, R.M.; Pire, C. DMSO reductase family phylogenetics and applications of extremophiles (2019), Int. J. Mol. Sci., 20, 3349 .
[Pacheco 2018] Pacheco, J.; Niks, D.; Hille, R. Kinetic and spectroscopic characterization of tungsten-substituted DMSO reductase from Rhodobacter sphaeroides (2018), J. Biol. Inorg. Chem., 23, 295-301 .
[Mintmier 2021] Mintmier, B.; McGarry, J.M.; Bain, D.J.; Basu, P. Kinetic consequences of the endogenous ligand to molybdenum in the DMSO reductase family a case study with periplasmic nitrate reductase (2021), J. Biol. Inorg. Chem., 26, 13-28 .
[Kirk 2020] Kirk, M.L.; Kc, K. Molybdenum and tungsten cofactors and the reactions they catalyze (2020), Met. Ions Life Sci., 20, 313-342 .
[Wells 2020] Wells, M.; Kanmanii, N.J.; Al Zadjali, A.M.; Janecka, J.E.; Basu, P.; Oremland, R.S.; Stolz, J.F. Methane, arsenic, selenium and the origins of the DMSO reductase family (2020), Sci. Rep., 10, 10946 .